(11Z,14Z,17Z)-eicosatrienoyl-CoA + 2 Fe(II)-[cytochrome b5] + O2 + 2 H(+) = (8Z,11Z,14Z,17Z)-eicosatetraenoyl-CoA + 2 Fe(III)-[cytochrome b5] + 2 H2O
Rhea reaction RHEA:39571

Left side:
- (11Z,14Z,17Z)-eicosatrienoyl-CoA [(11Z,14Z,17Z)-icosatrienoyl-CoA(4−)]: CHEBI:74328; formula C41H64N7O17P3S, charge -4; SMILES CC/C=C\C/C=C\C/C=C\CCCCCCCCCC(=O)SCCNC(=O)CCNC(=O)[C@H](O)C(C)(C)COP(=O)([O-])OP(=O)([O-])OC[C@H]1O[C@@H](n2cnc3c(N)ncnc32)[C@H](O)[C@@H]1OP(=O)([O-])[O-]
- O2 [dioxygen]: CHEBI:15379; formula O2, charge 0; SMILES O=O
- 2 x Fe(II)-[cytochrome b5]: GENERIC:10438; reactive part Fe(2+) (CHEBI:29033)
- 2 x H(+) [hydron]: CHEBI:15378; formula H, charge 1; SMILES [H+]
Right side:
- (8Z,11Z,14Z,17Z)-eicosatetraenoyl-CoA [(8Z,11Z,14Z,17Z)-icosatetraenoyl-CoA(4−)]: CHEBI:74265; formula C41H62N7O17P3S, charge -4; SMILES CC/C=C\C/C=C\C/C=C\C/C=C\CCCCCCC(=O)SCCNC(=O)CCNC(=O)[C@H](O)C(C)(C)COP(=O)([O-])OP(=O)([O-])OC[C@H]1O[C@@H](n2cnc3c(N)ncnc32)[C@H](O)[C@@H]1OP(=O)([O-])[O-]
- 2 x Fe(III)-[cytochrome b5]: GENERIC:10439; reactive part Fe(3+) (CHEBI:29034)
- 2 x H2O [water]: CHEBI:15377; formula H2O, charge 0; SMILES O
Reaction SMILES (left to right): CC/C=C\C/C=C\C/C=C\CCCCCCCCCC(=O)SCCNC(=O)CCNC(=O)[C@H](O)C(C)(C)COP(=O)([O-])OP(=O)([O-])OC[C@H]1O[C@@H](N2C=NC3=C2N=CN=C3N)[C@H](O)[C@@H]1OP(=O)([O-])[O-].[Fe+2].[Fe+2].O=O.[H+].[H+]>>CC/C=C\C/C=C\C/C=C\C/C=C\CCCCCCC(=O)SCCNC(=O)CCNC(=O)[C@H](O)C(C)(C)COP(=O)([O-])OP(=O)([O-])OC[C@H]1O[C@@H](N2C=NC3=C2N=CN=C3N)[C@H](O)[C@@H]1OP(=O)([O-])[O-].[Fe+3].[Fe+3].[H]O[H].[H]O[H]
Status: approved, chemically balanced.

Enzymes curated in Swiss-Prot (7 proteins, 7 organisms):
- Papio anubis (Olive baboon): FADS2, Acyl-CoA 6-desaturase (B8R1K0; physiological direction left-to-right; experimental; PMID:19202133)
- Bos taurus (Bovine): FADS2, Acyl-CoA 6-desaturase (A4FV48; physiological direction left-to-right; by similarity)
- Homo sapiens (Human): FADS2, Acyl-CoA 6-desaturase (O95864; physiological direction left-to-right; by similarity)
- Macaca fascicularis (Crab-eating macaque) (Cynomolgus monkey): FADS2, Acyl-CoA 6-desaturase (Q4R749; physiological direction left-to-right; by similarity)
- Mus musculus (Mouse): Fads2, Acyl-CoA 6-desaturase (Q9Z0R9; physiological direction left-to-right; by similarity)
- Pongo abelii (Sumatran orangutan) (Pongo pygmaeus abelii): FADS2, Acyl-CoA 6-desaturase (Q5REA7; physiological direction left-to-right; by similarity)
- Rattus norvegicus (Rat): Fads2, Acyl-CoA 6-desaturase (Q9Z122; physiological direction left-to-right; by similarity)

Literature: PMID:10328826, PMID:19202133
